Reaction: H(+) + ethanolamine + sn-glycerol 3-phosphate = sn-glycero-3-phosphoethanolamine + H2O
Mass and charge balanced.

The same reaction in each source database:
- KEGG: sn-Glycero-3-phosphoethanolamine + H2O <=> Ethanolamine + sn-Glycerol 3-phosphate
- MetaCyc: sn-glycero-3-phosphoethanolamine + H2O => sn-glycerol 3-phosphate + ethanolamine + H+
- Rhea: sn-glycero-3-phosphoethanolamine + H2O = ethanolamine + sn-glycerol 3-phosphate + H(+)
- ModelSEED: H2O + Glycerophosphoethanolamine = H+ + Glycerol-3-phosphate + Aminoethanol

Names: sn-glycero-3-phosphoethanolamine glycerophosphohydrolase; glycerophosphorylethanolamine phosphodiesterase; sn-Glycero-3-phosphoethanolamine glycerophosphohydrolase; Glycerophosphodiester phosphodiesterase (Glycerophosphoethanolamine); R01470; GPDDA2pp; glycerophosphocholine phosphodiesterase; glycerophosphodiester phosphodiesterase
EC numbers: 3.1.4.2 (glycerophosphocholine phosphodiesterase); 3.1.4.46 (glycerophosphodiester phosphodiesterase)
Source identifiers: KEGG R01470, MetaCyc RXN-14160, Rhea 29319, ModelSEED rxn01073, ModelSEED rxn29959
MetaNetX MNXR145115
